Urine metabolomics for kidney cancer detection and biomarker discovery
Urine metabolomics for kidney cancer detection and biomarker discovery. Sheila Ganti, et al. Urol Oncol. ;29(5):551-557. PMC3177099, F3

Once significantly altered metabolites are identified, they can be placed on one of several available biochemical pathway diagrams such as, in this case, nicotinate and nicotinamide metabolism. In this manner, other metabolites within these pathways can targeted for further testing, and, should they be available, inhibitors of the pathway can be considered for clinical trials in the disease of interest. (reproduced from Urine Metabolomic Analysis Identifies Potential Biomarkers and Pathogenic Pathways in Kidney Cancer. Kim K, Taylor SL, Ganti S, Guo L, Osier MV, Weiss RH. OMICS. 2011 Feb 24.)
